arsenite (part 1 of 2)
Caenorhabditis elegans, Comparative Toxicogenomics Database, MeSH C015001

Arsenite results in increased expression of mRNA:
- gcs-1, gst-4, gst-6, gst-7, ptps-1, Y71F9B.1 (PMID 23957350)
- hsp-16.1, hsp-16.49, hsp-70, sod-3 (PMID 26796881)
- apl-1, sel-12, spr-4 (PMID 33881688)

Arsenite results in decreased expression of mRNA:
- skn-1, trxr-2, XBP1 (PMID 33881688)
- gpd-3 (PMID 28602540)
- spr-5 (PMID 27579588)

Arsenite results in increased expression of:
- hsp-16.2, sod-1 (PMID 28602540)

Arsenite results in increased activity of protein:
- ND5 (PMID 28602540)

Arsenite results in decreased expression of:
- sod-3 (PMID 28602540)

Interactions in context:
- [sodium arsenite results in increased abundance of arsenite] which results in decreased expression of ABU-11 mRNA (PMID 23534459)
- [sodium arsenite results in increased abundance of arsenite] which results in decreased expression of ABU-13 mRNA (PMID 23534459)
- [sodium arsenite results in increased abundance of arsenite] which results in decreased expression of ABU-14 mRNA (PMID 23534459)
- [sodium arsenite results in increased abundance of arsenite] which results in decreased expression of ABU-8 mRNA (PMID 23534459)
- [sodium arsenite results in increased abundance of arsenite] which results in decreased expression of ACE-3 mRNA (PMID 23534459)
- [sodium arsenite results in increased abundance of arsenite] which results in decreased expression of AGMO-1 mRNA (PMID 23534459)
- AIP-1 protein results in decreased susceptibility to arsenite (PMID 16973439)
- SKN-1 protein affects the reaction [arsenite results in increased expression of APL-1 mRNA] (PMID 33881688)
- [sodium arsenite results in increased abundance of arsenite] which results in decreased expression of ASM-3 mRNA (PMID 23534459)
- [sodium arsenite results in increased abundance of arsenite] which results in increased expression of B0205.12 mRNA (PMID 23534459)
- [sodium arsenite results in increased abundance of arsenite] which results in increased expression of B0285.3 mRNA (PMID 23534459)
- [sodium arsenite results in increased abundance of arsenite] which results in increased expression of B0513.4 mRNA (PMID 23534459)
- [sodium arsenite results in increased abundance of arsenite] which results in decreased expression of BCL-11 mRNA (PMID 23534459)
- [sodium arsenite results in increased abundance of arsenite] which results in decreased expression of BUS-19 mRNA (PMID 23534459)
- [sodium arsenite results in increased abundance of arsenite] which results in decreased expression of BUS-5 mRNA (PMID 23534459)
- [sodium arsenite results in increased abundance of arsenite] which results in decreased expression of BUS-8B mRNA (PMID 23534459)
- [sodium arsenite results in increased abundance of arsenite] which results in decreased expression of C01G10.6 mRNA (PMID 23534459)
- [sodium arsenite results in increased abundance of arsenite] which results in increased expression of C08F8.9 mRNA (PMID 23534459)
- [sodium arsenite results in increased abundance of arsenite] which results in decreased expression of C10F3.7 mRNA (PMID 23534459)
- [sodium arsenite results in increased abundance of arsenite] which results in increased expression of C10G8.4 mRNA (PMID 23534459)
- [sodium arsenite results in increased abundance of arsenite] which results in increased expression of C14B9.10 mRNA (PMID 23534459)
- [sodium arsenite results in increased abundance of arsenite] which results in increased expression of C14F11.7 mRNA (PMID 23534459)
- [sodium arsenite results in increased abundance of arsenite] which results in decreased expression of C18H7.1 mRNA (PMID 23534459)
- [sodium arsenite results in increased abundance of arsenite] which results in increased expression of C24H11.5 mRNA (PMID 23534459)
- [sodium arsenite results in increased abundance of arsenite] which results in decreased expression of C34H4.5 mRNA (PMID 23534459)
- [sodium arsenite results in increased abundance of arsenite] which results in increased expression of C35C5.9 mRNA (PMID 23534459)
- [sodium arsenite results in increased abundance of arsenite] which results in decreased expression of C45B2.2 mRNA (PMID 23534459)
- [sodium arsenite results in increased abundance of arsenite] which results in decreased expression of C46A5.4 mRNA (PMID 23534459)
- [sodium arsenite results in increased abundance of arsenite] which results in decreased expression of C49F8.3 mRNA (PMID 23534459)
- [sodium arsenite results in increased abundance of arsenite] which results in increased expression of C53H9.3 mRNA (PMID 23534459)
- CAT-4 gene mutant form results in increased susceptibility to arsenite (PMID 15698479)
- CED-3 protein results in increased susceptibility to arsenite (PMID 18597494)
- CED-4 protein results in increased susceptibility to arsenite (PMID 18597494)
- [sodium arsenite results in increased abundance of arsenite] which results in decreased expression of CHA-1 mRNA (PMID 23534459)
- [sodium arsenite results in increased abundance of arsenite] which results in decreased expression of CHS-2 mRNA (PMID 23534459)
- [sodium arsenite results in increased abundance of arsenite] which results in decreased expression of CHT-5 mRNA (PMID 23534459)
- [sodium arsenite results in increased abundance of arsenite] which results in decreased expression of CLA-1 mRNA (PMID 23534459)
- [sodium arsenite results in increased abundance of arsenite] which results in decreased expression of CLEC-165 mRNA (PMID 23534459)
- [sodium arsenite results in increased abundance of arsenite] which results in decreased expression of CLEC-170 mRNA (PMID 23534459)
- [sodium arsenite results in increased abundance of arsenite] which results in decreased expression of CLEC-72 mRNA (PMID 23534459)
- [sodium arsenite results in increased abundance of arsenite] which results in increased expression of CLP-1 mRNA (PMID 23534459)
- [sodium arsenite results in increased abundance of arsenite] which results in increased expression of CNC-7 mRNA (PMID 23534459)
- [sodium arsenite results in increased abundance of arsenite] which results in increased expression of CNC-8 mRNA (PMID 23534459)
- [sodium arsenite results in increased abundance of arsenite] which results in decreased expression of COL-10 mRNA (PMID 23534459)
- [sodium arsenite results in increased abundance of arsenite] which results in decreased expression of COL-104 mRNA (PMID 23534459)
- [sodium arsenite results in increased abundance of arsenite] which results in decreased expression of COL-105 mRNA (PMID 23534459)
- [sodium arsenite results in increased abundance of arsenite] which results in decreased expression of COL-107 mRNA (PMID 23534459)
- [sodium arsenite results in increased abundance of arsenite] which results in decreased expression of COL-125 mRNA (PMID 23534459)
- [sodium arsenite results in increased abundance of arsenite] which results in decreased expression of COL-130 mRNA (PMID 23534459)
- [sodium arsenite results in increased abundance of arsenite] which results in decreased expression of COL-14 mRNA (PMID 23534459)
- [sodium arsenite results in increased abundance of arsenite] which results in decreased expression of COL-144 mRNA (PMID 23534459)
- [sodium arsenite results in increased abundance of arsenite] which results in decreased expression of COL-147 mRNA (PMID 23534459)
- [sodium arsenite results in increased abundance of arsenite] which results in decreased expression of COL-165 mRNA (PMID 23534459)
- [sodium arsenite results in increased abundance of arsenite] which results in decreased expression of COL-166 mRNA (PMID 23534459)
- [sodium arsenite results in increased abundance of arsenite] which results in decreased expression of COL-167 mRNA (PMID 23534459)
- [sodium arsenite results in increased abundance of arsenite] which results in decreased expression of COL-168 mRNA (PMID 23534459)
- [sodium arsenite results in increased abundance of arsenite] which results in decreased expression of COL-169 mRNA (PMID 23534459)
- [sodium arsenite results in increased abundance of arsenite] which results in decreased expression of COL-17 mRNA (PMID 23534459)
- [sodium arsenite results in increased abundance of arsenite] which results in decreased expression of COL-172 mRNA (PMID 23534459)
- [sodium arsenite results in increased abundance of arsenite] which results in decreased expression of COL-39 mRNA (PMID 23534459)
- [sodium arsenite results in increased abundance of arsenite] which results in decreased expression of COL-41 mRNA (PMID 23534459)
- [sodium arsenite results in increased abundance of arsenite] which results in decreased expression of COL-48 mRNA (PMID 23534459)
- [sodium arsenite results in increased abundance of arsenite] which results in decreased expression of COL-65 mRNA (PMID 23534459)
- [sodium arsenite results in increased abundance of arsenite] which results in decreased expression of COL-74 mRNA (PMID 23534459)
- [sodium arsenite results in increased abundance of arsenite] which results in decreased expression of COL-77 mRNA (PMID 23534459)
- [sodium arsenite results in increased abundance of arsenite] which results in decreased expression of COL-97 mRNA (PMID 23534459)
- [sodium arsenite results in increased abundance of arsenite] which results in decreased expression of CUT-2 mRNA (PMID 23534459)
- [sodium arsenite results in increased abundance of arsenite] which results in decreased expression of CUT-3 mRNA (PMID 23534459)
- [sodium arsenite results in increased abundance of arsenite] which results in decreased expression of CYP-13A7 mRNA (PMID 23534459)
- [sodium arsenite results in increased abundance of arsenite] which results in increased expression of D1054.18 mRNA (PMID 23534459)
- DAF-1 protein affects the susceptibility to [sodium arsenite results in increased abundance of arsenite] (PMID 23534459)
- [sodium arsenite results in increased abundance of arsenite] which results in decreased expression of DAF-11 mRNA (PMID 23534459)
- DAF-16 gene mutant form inhibits the reaction [arsenite results in increased expression of SOD-3 mRNA] (PMID 26796881)
- DAF-16 gene mutant form results in increased susceptibility to arsenite (PMID 26796881)
- DAF-2 protein affects the reaction [arsenite results in decreased susceptibility to Aldicarb] (PMID 30782598)
- [sodium arsenite results in increased abundance of arsenite] which results in decreased expression of DAF-6 mRNA (PMID 23534459)
- [sodium arsenite results in increased abundance of arsenite] which results in decreased expression of DPY-1 mRNA (PMID 23534459)
- [sodium arsenite results in increased abundance of arsenite] which results in decreased expression of DPY-5 mRNA (PMID 23534459)
- DRP-1 protein affects the reaction [arsenite results in decreased expression of GPD-3 mRNA] (PMID 28602540)
- EAT-3 gene mutant form results in increased susceptibility to arsenite (PMID 28602540)
- [EAT-3 gene mutant form results in increased susceptibility to arsenite] which results in decreased activity of IDH-1 protein (PMID 28602540)
- [EAT-3 gene mutant form results in increased susceptibility to arsenite] which results in increased expression of HSP-6 (PMID 28602540)
- EAT-3 protein affects the reaction [arsenite results in decreased expression of GPD-3 mRNA] (PMID 28602540)
- EGL-15 protein affects the reaction [arsenite results in decreased susceptibility to Aldicarb] (PMID 30782598)
- EGL-17 protein affects the reaction [arsenite results in decreased susceptibility to Aldicarb] (PMID 30782598)
- [sodium arsenite results in increased abundance of arsenite] which results in increased expression of EMB-1 mRNA (PMID 23534459)
- [sodium arsenite results in increased abundance of arsenite] which results in decreased expression of F01G10.9 mRNA (PMID 23534459)
- [sodium arsenite results in increased abundance of arsenite] which results in decreased expression of F10D11.6 mRNA (PMID 23534459)
- [sodium arsenite results in increased abundance of arsenite] which results in increased expression of F12A10.1 mRNA (PMID 23534459)
- [sodium arsenite results in increased abundance of arsenite] which results in increased expression of F13G3.10 mRNA (PMID 23534459)
- [sodium arsenite results in increased abundance of arsenite] which results in decreased expression of F13H8.5 mRNA (PMID 23534459)
- [sodium arsenite results in increased abundance of arsenite] which results in decreased expression of F14B6.2 mRNA (PMID 23534459)
- [sodium arsenite results in increased abundance of arsenite] which results in decreased expression of F14B6.4 mRNA (PMID 23534459)
- [sodium arsenite results in increased abundance of arsenite] which results in increased expression of F15E6.4 mRNA (PMID 23534459)
- [sodium arsenite results in increased abundance of arsenite] which results in decreased expression of F20D6.10 mRNA (PMID 23534459)
- [sodium arsenite results in increased abundance of arsenite] which results in increased expression of F21C10.11 mRNA (PMID 23534459)
- [sodium arsenite results in increased abundance of arsenite] which results in increased expression of F23A7.8 mRNA (PMID 23534459)
- [sodium arsenite results in increased abundance of arsenite] which results in increased expression of F23F1.10 mRNA (PMID 23534459)
- [sodium arsenite results in increased abundance of arsenite] which results in increased expression of F25H5.8 mRNA (PMID 23534459)
- [sodium arsenite results in increased abundance of arsenite] which results in decreased expression of F30A10.2 mRNA (PMID 23534459)
- [sodium arsenite results in increased abundance of arsenite] which results in increased expression of F31E3.6 mRNA (PMID 23534459)
- [sodium arsenite results in increased abundance of arsenite] which results in decreased expression of F32D8.7 mRNA (PMID 23534459)
- [sodium arsenite results in increased abundance of arsenite] which results in decreased expression of F33D4.6 mRNA (PMID 23534459)
- [sodium arsenite results in increased abundance of arsenite] which results in increased expression of F35H10.5 mRNA (PMID 23534459)
- [sodium arsenite results in increased abundance of arsenite] which results in decreased expression of F39D8.3 mRNA (PMID 23534459)
- [sodium arsenite results in increased abundance of arsenite] which results in decreased expression of F41F3.3 mRNA (PMID 23534459)
- [sodium arsenite results in increased abundance of arsenite] which results in increased expression of F42H10.2 mRNA (PMID 23534459)
- [sodium arsenite results in increased abundance of arsenite] which results in increased expression of F53A9.1 mRNA (PMID 23534459)
- [sodium arsenite results in increased abundance of arsenite] which results in decreased expression of F53F1.4 mRNA (PMID 23534459)
- [sodium arsenite results in increased abundance of arsenite] which results in decreased expression of F53F8.4 mRNA (PMID 23534459)
- [sodium arsenite results in increased abundance of arsenite] which results in increased expression of F57C2.4 mRNA (PMID 23534459)
- [sodium arsenite results in increased abundance of arsenite] which results in decreased expression of F59B10.3 mRNA (PMID 23534459)
- [sodium arsenite results in increased abundance of arsenite] which results in increased expression of F59B2.12 mRNA (PMID 23534459)
- [sodium arsenite results in increased abundance of arsenite] which results in increased expression of F59C12.4 mRNA (PMID 23534459)
- [sodium arsenite results in increased abundance of arsenite] which results in increased expression of F59C6.16 mRNA (PMID 23534459)
- [sodium arsenite results in increased abundance of arsenite] which results in decreased expression of FEH-1 mRNA (PMID 23534459)
- FZO-1 gene mutant form results in increased susceptibility to arsenite (PMID 28602540)
- [FZO-1 gene mutant form results in increased susceptibility to arsenite] which results in decreased activity of IDH-1 protein (PMID 28602540)
- [FZO-1 gene mutant form results in increased susceptibility to arsenite] which results in increased expression of HSP-4 (PMID 28602540)
- [FZO-1 gene mutant form results in increased susceptibility to arsenite] which results in increased expression of HSP-6 (PMID 28602540)
- [FZO-1 gene mutant form results in increased susceptibility to arsenite] which results in increased expression of SOD-4 (PMID 28602540)
- FZO-1 protein affects the reaction [arsenite results in decreased expression of GPD-3 mRNA] (PMID 28602540)
- [sodium arsenite results in increased abundance of arsenite] which results in decreased expression of GAD-2 mRNA (PMID 23534459)
- GCS-1 protein affects the susceptibility to arsenite (PMID 23593298)
- [MDT-15 mutant form results in increased susceptibility to arsenite] which results in increased expression of GCS-1 mRNA (PMID 23957350)
- [MDT-15 protein affects the susceptibility to arsenite] which affects the expression of GCS-1 mRNA (PMID 23957350)
- [SKN-1 protein affects the susceptibility to arsenite] which affects the expression of GCS-1 mRNA (PMID 23957350)
- [sodium arsenite results in increased abundance of arsenite] which results in decreased expression of GLB-6 mRNA (PMID 23534459)
- [sodium arsenite results in increased abundance of arsenite] which results in decreased expression of GLF-1 mRNA (PMID 23534459)
- [sodium arsenite results in increased abundance of arsenite] which results in decreased expression of GLR-1 mRNA (PMID 23534459)
- [sodium arsenite results in increased abundance of arsenite] which results in decreased expression of GMAP-2 mRNA (PMID 23534459)
- [sodium arsenite results in increased abundance of arsenite] which results in decreased expression of GMAP-3 mRNA (PMID 23534459)
- GPX-5 protein affects the susceptibility to arsenite (PMID 23593298)
- [sodium arsenite results in increased abundance of arsenite] which results in decreased expression of GRD-13 mRNA (PMID 23534459)
- [sodium arsenite results in increased abundance of arsenite] which results in decreased expression of GRD-14 mRNA (PMID 23534459)
- [sodium arsenite results in increased abundance of arsenite] which results in decreased expression of GRD-6 mRNA (PMID 23534459)
- [sodium arsenite results in increased abundance of arsenite] which results in decreased expression of GRL-15 mRNA (PMID 23534459)
- [sodium arsenite results in increased abundance of arsenite] which results in decreased expression of GRL-16 mRNA (PMID 23534459)
- [sodium arsenite results in increased abundance of arsenite] which results in decreased expression of GRL-5 mRNA (PMID 23534459)
- [sodium arsenite results in increased abundance of arsenite] which results in decreased expression of GRL-7 mRNA (PMID 23534459)
- [sodium arsenite results in increased abundance of arsenite] which results in increased expression of GRSP-1 mRNA (PMID 23534459)
- GST-32 protein affects the susceptibility to arsenite (PMID 23593298)
- [MDT-15 mutant form results in increased susceptibility to arsenite] which affects the expression of GST-4 mRNA (PMID 23957350)
- [MDT-15 protein affects the susceptibility to arsenite] which affects the expression of GST-4 mRNA (PMID 23957350)
- [SKN-1 protein affects the susceptibility to arsenite] which affects the expression of GST-4 mRNA (PMID 23957350)
- GST-44 protein affects the susceptibility to arsenite (PMID 23593298)
- [MDT-15 mutant form results in increased susceptibility to arsenite] which affects the expression of GST-7 mRNA (PMID 23957350)
- [MDT-15 protein affects the susceptibility to arsenite] which affects the expression of GST-7 mRNA (PMID 23957350)
- [SKN-1 protein affects the susceptibility to arsenite] which affects the expression of GST-7 mRNA (PMID 23957350)
- [sodium arsenite results in increased abundance of arsenite] which results in decreased expression of H10E21.4 mRNA (PMID 23534459)
- [sodium arsenite results in increased abundance of arsenite] which results in increased expression of HPO-18 mRNA (PMID 23534459)
- [sodium arsenite results in increased abundance of arsenite] which results in decreased expression of HPO-36 mRNA (PMID 23534459)
- [sodium arsenite results in increased abundance of arsenite] which results in decreased expression of IDPC-1 mRNA (PMID 23534459)
- [sodium arsenite results in increased abundance of arsenite] which results in decreased expression of IDPC-2 mRNA (PMID 23534459)
- [sodium arsenite results in increased abundance of arsenite] which results in decreased expression of IDPC-4 mRNA (PMID 23534459)
- [sodium arsenite results in increased abundance of arsenite] which results in decreased expression of IFP-1 mRNA (PMID 23534459)
- [sodium arsenite results in increased abundance of arsenite] which results in increased expression of INS-19 mRNA (PMID 23534459)
- [sodium arsenite results in increased abundance of arsenite] which results in decreased expression of INX-6 mRNA (PMID 23534459)
- [sodium arsenite results in increased abundance of arsenite] which results in increased expression of IRLD-23 mRNA (PMID 23534459)
- JKK-1 protein results in increased susceptibility to arsenite (PMID 18597494)
- [sodium arsenite results in increased abundance of arsenite] which results in increased expression of K06A4.7 mRNA (PMID 23534459)
- [sodium arsenite results in increased abundance of arsenite] which results in increased expression of KBP-4 mRNA (PMID 23534459)
- LET-756 protein affects the reaction [arsenite results in decreased susceptibility to Aldicarb] (PMID 30782598)
- [sodium arsenite results in increased abundance of arsenite] which results in decreased expression of LGC-21 mRNA (PMID 23534459)
- [sodium arsenite results in increased abundance of arsenite] which results in decreased expression of LGC-30 mRNA (PMID 23534459)
- [sodium arsenite results in increased abundance of arsenite] which results in decreased expression of LGC-34 mRNA (PMID 23534459)
- LIN-45 protein results in increased susceptibility to arsenite (PMID 18597494)
- MDT-15 mutant form results in increased susceptibility to arsenite (PMID 23957350)
- [MDT-15 mutant form results in increased susceptibility to arsenite] which results in decreased expression of Y71F9B.1 mRNA (PMID 23957350)
- [MDT-15 mutant form results in increased susceptibility to arsenite] which results in increased expression of PTPS-1 mRNA (PMID 23957350)
- MDT-15 protein affects the susceptibility to arsenite (PMID 23957350)
- [MDT-15 protein affects the susceptibility to arsenite] which affects the expression of PTPS-1 mRNA (PMID 23957350)
- [MDT-15 protein affects the susceptibility to arsenite] which affects the expression of Y71F9B.1 mRNA (PMID 23957350)
- [sodium arsenite results in increased abundance of arsenite] which results in decreased expression of MEC-1 mRNA (PMID 23534459)
- [sodium arsenite results in increased abundance of arsenite] which results in decreased expression of MEC-2 mRNA (PMID 23534459)
- MEK-1 protein results in increased susceptibility to arsenite (PMID 18597494)
- MEK-2 protein results in increased susceptibility to arsenite (PMID 18597494)
- MKK-4 protein results in increased susceptibility to arsenite (PMID 18597494)
- [sodium arsenite results in increased abundance of arsenite] which results in decreased expression of MLT-9 mRNA (PMID 23534459)
- [sodium arsenite results in increased abundance of arsenite] which results in increased expression of MOA-2 mRNA (PMID 23534459)
- MPK-1 protein results in increased susceptibility to arsenite (PMID 18597494)
- [sodium arsenite results in increased abundance of arsenite] which results in decreased expression of MPK-2 mRNA (PMID 23534459)
- [sodium arsenite results in increased abundance of arsenite] which results in increased expression of MRPL-36 mRNA (PMID 23534459)
